Phospholipid metabolism in Shewanella piezotolerans (strain WP3 / JCM 13877)

Class: Lipid metabolism

Member: Phosphate acyltransferase, gene plsX (swp_3048), UniProt B8CR94, EC 2.3.1.274
  a fatty acyl-[ACP] + phosphate = an acyl phosphate + holo-[ACP] [RHEA:42292]
  Location: Cytoplasm
  Evidence for the pathway: by sequence model
